Lipoprotein biosynthesis (signal peptide cleavage) in Neisseria meningitidis serogroup C / serotype 2a (strain ATCC 700532 / DSM 15464 / FAM18)

Class: Protein modification

Member: Lipoprotein signal peptidase, gene lspA (NMC0384), UniProt A1KS63, EC 3.4.23.36
  Release of signal peptides from bacterial membrane prolipoproteins. Hydrolyzes -Xaa-Yaa-Zaa-|-(S,diacylglyceryl)Cys-, in which Xaa is hydrophobic (preferably Leu), and Yaa (Ala or Ser) and Zaa (Gly or Ala) have small, neutral side chains.
  Location: Cell inner membrane; Multi-pass membrane protein
  Evidence for the pathway: by sequence model
